yju2 (ZFIN:ZDB-GENE-040426-841)
Organism: Danio rerio
Type: Gene Ontology causal activity model

Annotated activities:
- yju2 acts causally upstream of or within negative regulation of neuron apoptotic process [mutant phenotype: PMID 22952453]
- yju2 acts causally upstream of or within negative regulation of DNA damage response, signal transduction by p53 class mediator [mutant phenotype: PMID 22952453]